Pathway figure: Epithelial barrier theory proposes a comprehensive explanation for the origins of allergic and other chronic noncommunicable diseases
Paper: The epithelial barrier theory proposes a comprehensive explanation for the origins of allergic and other chronic noncommunicable diseases. Can Zeyneloglu, et al. FEBS Lett. 2025 Jul 18;599(22). PMC12643067, F3
Automatic matches of the figure's words to Homo sapiens gene names (unchecked): WNT2B, RSPO3, DKK3, BMP5, TWIST1, TWIST2, ZEB2, ZEB1, IL4R, TNF

Caption: (A) Wnt‐2b and R‐spondin‐3 sustain stem‐cell proliferation, whereas Dkk‐3 and BMP‐5 drive maturation; weak claudin‐2‐rich junctions in transit‐amplifying cells are gradually replaced by sealing claudins and reinforced ZO‐1 strands, increasing epithelial barrier strength. (B) TGF‐β (via TGFBR) or IL‐4/IL‐13 (via IL4R) initiate the epithelial‐to‐mesenchymal transition, downregulating ZO‐1, tricellulin, angulin‐1, and occludin, while inducing SNAIL, TWIST, and ZEB transcription factors and erasing apicobasal polarity. (C) Vesicular transcytosis ferries luminal macromolecules across enterocytes, providing a tight‐junction–independent, size‐flexible transport route. (D) Paracellular permeability is shaped by three TNF‐responsive conduits: a claudin‐2 pore pathway (< 8 Å) amplified by IL‐22 or IL‐13; a leaky pathway (~ 100 Å) created by loss of occludin, tricellulin, and angulin‐1; and an unrestricted pathway that arises when TNF‐induced epithelial cell death leaves transient gaps between neighboring cells
